Caption: Biosynthetic pathway of CBDA and THCA [Furthermore, recently cannabinoid prenyltransferase 4 was found in C. sativa ()].
Paper: Overview of Cannabis including Kampo Medicine and Therapy for Treatment of Dementia: A Review. Tibor Wenger, et al. Front Pharmacol. 2021;12:713228. PMC8942766, F4
Pathway figure: Cannabis including Kampo Medicine and Therapy for Treatment of Dementia: A Review
